# ATP:L-serine 3-phosphotransferase
KEGG reaction R12344

[Equation]
ATP + L-Serine <=> ADP + O-Phospho-L-serine

[Compounds]
  ATP (C00002, C10H16N5O13P3)
  ADP (C00008, C10H15N5O10P2)
  L-Serine (C00065, C3H7NO3)
  O-Phospho-L-serine (C01005, C3H8NO6P)

[Substrate-product pairs]
  L-Serine / O-Phospho-L-serine (RC00017)

[Pathways]
  Biosynthesis of various siderophores (map00975)
  Metabolic pathways (map01100)
  Biosynthesis of secondary metabolites (map01110)

[Modules]
  Staphyloferrin B biosynthesis, L-serine => staphyloferrin B (M00875)

[Enzymes]
  L-serine kinase (ATP) (EC 2.7.1.225)

[Orthologs]
  L-serine kinase (ATP) / ParB family transcriptional regulator, heme-responsive regulator (sbnI, K23371)
